Adipose tissue macrophage (ATM) population is a compound system of embryonic and infiltrating monocyte-derived macrophages with the ability of self-renewal
A review on the biology and properties of adipose tissue macrophages involved in adipose tissue physiological and pathophysiological processes. Yunjia Li, et al. Lipids Health Dis. 2020;19:164. PMC7350193, F1

The adipose tissue macrophage (ATM) population is a compound system of embryonic and infiltrating monocyte-derived macrophages with the ability of self-renewal. Under physiological conditions, ATMs with different phenotypes perform a variety of physiological functions. ATMs adopt a metabolically activated (MMe) phenotype to promote dead adipocyte clearance through lysosomal exocytosis. Ly6c ATMs support normal adipose physiology upon adoptive transfer by inducing genes related to cholesterol and lipid biosynthesis. Alternatively activated MFehi ATMs display elevated cellular iron content along with an anti-inflammatory and iron-recycling gene expression profile. M2 macrophages induce increased UCP1 levels in adipocytes and promote browning by mimicking the sympathetic signaling pathway. The interplay between ATMs and adipocytes in energy metabolism, glycolysis, OXPHOS, iron handing and even interactions with the nervous system. In obesity, the microenvironment of adipose tissue changes dramatically, and lipotoxicity, hypoxia, unfolded protein responses (UPRs), oxidative stress and other harmful pathological changes occur in succession. Under these conditions, ATMs undergo changes in numbers, phenotype, and metabolic state
